EC 4.2.3.202: hydropyrenol synthase

Class: Lyases (EC 4.-.-.-) > Carbon-oxygen lyases (EC 4.2.-.-) > Acting on phosphates (EC 4.2.3.-)
Reaction catalysed:
- (2E,6E,10E)-geranylgeranyl diphosphate + H2O = hydropyrenol + diphosphate
Rhea reactions: (2E,6E,10E)-geranylgeranyl diphosphate + H2O = hydropyrenol + diphosphate (RHEA:59232)
Comments:
- Isolated from the bacterium Streptomyces clavuligerus.
- The 1-proR hydrogen atom of geranylgeranyl diphosphate is lost in the reaction.
- The enzyme also produces hydropyrene, isoelisabethatriene and traces of other diterpenoids. cf. EC 4.2.3.201 and EC 4.2.3.203.
Cofactors recorded on its proteins: Mg(2+) (1)
Pathways recorded on its proteins:
- Secondary metabolite biosynthesis; terpenoid biosynthesis (1)

Swiss-Prot proteins (1 in 1 organisms):
- Streptomyces clavuligerus: SCLAV_p0765 (D5SK09)
